MNXR131734: 3(or 17)alpha-hydroxysteroid dehydrogenase

Reaction: NADH + H(+) + androst-4-ene-3,17-dione = epitestosterone + NAD(+)
Mass and charge balanced.
EC numbers: 1.1.1.209 (3(or 17)alpha-hydroxysteroid dehydrogenase)

The same reaction in each source database:
- SABIO-RK 13081: NAD+ + Epitestosterone = NADH + H+ + Androst-4-ene-3,17-dione
